Possible Homo sapiens genes, matched automatically to the figure's text: SP1, EGFR, MTOR

Caption: Antitumor effects of emodin and chrysophanic acid. Emodin can inhibit the growth of oral cancer cells by reducing Sp1 and inducing caspase-dependent apoptosis. Chrysophanic acid has anticancer activity through its effect on EGFR/mTOR mediated signaling transduction pathway.
Paper: Antitumor Research of the Active Ingredients from Traditional Chinese Medical Plant Polygonum Cuspidatum. Xinnan Wu, et al. Evid Based Complement Alternat Med. 2018;2018:2313021. PMC6280292, F8
Pathway figure: Antitumor effects of emodin and chrysophanic acid
